MNXR135368: reaction in the MetaNetX namespace

Reaction: Formylisoglutamate (MNXM11594) + H2O (WATER) = 3-aminopentanedioate (MNXM18757)
Not balanced or not checked.
Compounds:
- Formylisoglutamate (MNXM11594; seedM:cpd12741)
- H2O (WATER; mnx:WATER), H2O, charge 0, SMILES [H]O[H]
- 3-aminopentanedioate (MNXM18757; chebi:66948), C5H8NO4, charge -1, SMILES [NH3+]C(CC(=O)[O-])CC(=O)[O-]

The same reaction in each source database:
- ModelSEED rxn06808: H2O + Formylisoglutamate = Isoglutamate
